The Uncharacterized Membrane Protein of 4 TMSs (UMP4) Family (TC 9.B.332)
============================================================

Transporter Classification Database family. Class 9: Incompletely Characterized Transport Systems; subclass 9.B: Putative transport proteins.

The Uncharacterized Membrane Protein of 4 TMSs (UMP4) Family

This family consists of archaeal proteins with 4 TMSs and a size of about 150 to 200 aas. A function has not been assigned.